Relations of Homo sapiens BMPR1B in PhosphoSitePlus, through Pathway Commons

BMPR1B changes the state of SMAD1 [PMID 8653785, 9136927, 9335504, 10232991, 10504300, 11100470 and 28 more].
BMPR1B controls phosphorylation of SMAD1 [PMID 9136927, 9335504, 10232991, 10504300, 11752631, 14687659 and 26 more]; SMAD2 [PMID 8980228, 9136927, 9346908, 9346966, 11043574, 11752631 and 41 more].